# Iron preparation
KEGG drug group DG01694

## Class
- Blood modifier agent

## Members
- D08016  Ferrous sulfate glycine
- D01194  Ferrous fumarate (JAN/USP)
- D02394  Ferrous gluconate (USP)
- D08015  Ferrous succinate
- Ferrous sulfate
- D01725  Ferrous sulfate (USP); Ferrous sulfate hydrate (JP18)
- D04172  Ferrous sulfate, dried (USP)  <JP>
- D03275  Sodium ferrous citrate (JAN)  <JP>
- D04616  Iron sucrose (USP)  <JP/US>
- D07145  Sodium feredetate (INN)
- D07424  Dextriferron (INN)
- D04945  Chondroitin sulfate and iron colloid
- D10833  Ferric maltol (USAN/INN)  <US>
- Ferric citrate
- D09993  Ferric citrate hydrate (JAN)  <JP>
- D10705  Ferric citrate (USAN)  <US>
- D04946  Ferric pyrophosphate, soluble (JAN)  <JP>
- D11808  Ferric derisomaltose (JAN/USAN)  <JP/US>
- D03295  Cideferron (JAN/INN)
- D04615  Iron sorbitex (USP)
- D09858  Ferrous orotate (JAN)
- D09859  Iron polymalether (JAN); Ferropolimaler (INN)

## Comment
- Anti-anemic
